MNXR174520: Mg2+-ATPase

Reaction: H(+) [side 1] + ADP [side 1] + 2,3-bis-O-(geranylgeranyl)-sn-glycerol 1-phosphate [side 2] + phosphate [side 1] = ATP [side 1] + 2,3-bis-O-(geranylgeranyl)-sn-glycerol 1-phosphate [side 1] + H2O [side 1]
Mass and charge balanced. Transport between compartments.
Compounds:
- H(+) (MNXM1; mnx:PROTON), H, charge 1, SMILES [H+]
- ADP (MNXM40333; chebi:456216), C10H12N5O10P2, charge -3, SMILES NC1=NC=NC2=C1N=CN2[C@@H]1O[C@H](COP(=O)([O-])OP(=O)([O-])[O-])[C@@H](O)[C@H]1O
- 2,3-bis-O-(geranylgeranyl)-sn-glycerol 1-phosphate (MNXM741317; chebi:58837), C43H71O6P, charge -2, SMILES CC(C)=CCC/C(C)=C/CC/C(C)=C/CC/C(C)=C/COC[C@@H](COP(=O)([O-])[O-])OC/C=C(\C)CC/C=C(\C)CC/C=C(\C)CCC=C(C)C
- phosphate (MNXM9; chebi:43474), HO4P, charge -2, SMILES [H]OP(=O)([O-])[O-]
- ATP (MNXM3; chebi:30616), C10H12N5O13P3, charge -4, SMILES NC1=NC=NC2=C1N=CN2[C@@H]1O[C@H](COP(=O)([O-])OP(=O)([O-])OP(=O)([O-])[O-])[C@@H](O)[C@H]1O
- H2O (WATER; mnx:WATER), H2O, charge 0, SMILES [H]O[H]
EC numbers: 3.6.3.1 (Transferred entry: 7.6.2.1)

The same reaction in each source database:
- ModelSEED rxn18192 (Mg2+-ATPase; 3.6.3.1-RXN.ce.metaexp.BIS-GERANYLGERANYLGLYCEROL-PHOSPHATE_BIS-GERANYLGERANYLGLYCEROL-PHOSPHATE; ATP phosphohydrolase (phospholipid-flipping); aminophospholipid-transporting ATPase; flippase; phospholipid-translocating ATPase): H2O [inside] + ATP [inside] + 2,3-Bis-O-(geranylgeranyl)glycerol 1-phosphate [inside] = ADP [inside] + Phosphate [inside] + H+ [inside] + 2,3-Bis-O-(geranylgeranyl)glycerol 1-phosphate [outside]
